Organism: Homo sapiens

Regulation collected from pathway and interaction resources:
TWIST1 (Twist-related protein 1) induces transcription of [this gene product] [TransmiR; PMID 20732742, 21642433, 22983574, 25597482]
NFKB1 (Nuclear factor NF-kappa-B p105 subunit) represses transcription of [this gene product] [TransmiR; PMID 22286762]
PDLIM7 (PDZ and LIM domain protein 7) induces transcription of [this gene product] [TransmiR; PMID 20732742]
TP53 (Cellular tumor antigen p53) induces transcription of [this gene product] [TransmiR; PMID 24256616]

Target: hsa-miR-10b*
Identifier: MIMAT0004556